MNXR198539: reaction in the MetaNetX namespace

Reaction: anditomin + CO2 + succinate + H2O = 2-oxoglutarate + andilesin C + O2
Mass and charge balanced.
Compounds:
- anditomin (MNXM1363760; chebi:219836), C25H30O5, charge 0, SMILES C=C1[C@@H]2C(=O)[C@]3(C)C[C@@H]4C(=O)OC[C@]14[C@@]1(CC[C@H]4C(C)(C)OC(=O)C=C[C@]4(C)[C@H]21)C3
- CO2 (MNXM13; chebi:16526), CO2, charge 0, SMILES O=C=O
- succinate (MNXM25; chebi:30031), C4H4O4, charge -2, SMILES O=C([O-])CCC(=O)[O-]
- H2O (WATER; mnx:WATER), H2O, charge 0, SMILES [H]O[H]
- 2-oxoglutarate (MNXM1368744; chebi:16810), C5H4O5, charge -2, SMILES O=C([O-])CCC(=O)C(=O)[O-]
- andilesin C (MNXM148078; chebi:223334), C25H32O5, charge 0, SMILES CC1(C)OC(=O)C=C[C@@]2(C)[C@H]1CC[C@@]13C[C@@]4(C)C[C@@H]5C(=O)OC[C@]51[C@@](C)(C[C@@H]23)C4=O
- O2 (MNXM735438; chebi:15379), O2, charge 0, SMILES O=O

The same reaction in each source database:
- Rhea 82659: andilesin C + 2-oxoglutarate + O2 = anditomin + succinate + CO2 + H2O
- ModelSEED rxn48447: O2 + 2-Oxoglutarate + andilesin C = H2O + CO2 + Succinate + anditomin
